Published model iSS724: Alternate Carbon Metabolism
Organism: an organism that the file does not name
1 reaction.
The model file names no subsystems; reactions are grouped by the subsystem or pathway that their identifiers have in BiGG, VMH, KEGG or MetaCyc, so a group may be only a fragment of its pathway.

reaction | equation | compartment | EC | gene rule | PMID
TREH: Alpha,alpha-trehalase | ACOA + SPN -> CER3 + COA | cytoplasm | 3.2.1.28 | - | -